Enzyme: Transferred to 2.4.1.87
EC 2.4.1.124
Class: Transferases > Glycosyltransferases > Hexosyltransferases

Comment:
* Transferred entry: N-acetyllactosamine 3-alpha-galactosyltransferase. Now EC 2.4.1.87, N-acetyllactosaminide 3-alpha-galactosyltransferase

History:
* EC 2.4.1.124 created 1984, deleted 2002
